N(alpha)-acyl-L-glutamine aminoacylase
Rhea reaction RHEA:60040

Enzyme classification: EC 3.5.1.133, N(alpha)-acyl-L-glutamine aminoacylase
Equation: N(2)-[(2E)-3-methylhex-2-enoyl]-L-glutaminate + H2O = (2E)-3-methylhex-2-enoate + L-glutamine
Participants:
- N(2)-[(2E)-3-methylhex-2-enoyl]-L-glutaminate [N2-[(2E)-3-methylhex-2-enoyl]-L-glutaminate]: CHEBI:143557; formula C12H19N2O4, charge -1; SMILES CCC/C(C)=C/C(=O)N[C@@H](CCC(N)=O)C(=O)[O-]
- H2O [water]: CHEBI:15377; formula H2O, charge 0; SMILES O
- (2E)-3-methylhex-2-enoate: CHEBI:143558; formula C7H11O2, charge -1; SMILES CCC/C(C)=C/C(=O)[O-]
- L-glutamine [L-glutamine zwitterion]: CHEBI:58359; formula C5H10N2O3, charge 0; SMILES NC(=O)CC[C@H]([NH3+])C(=O)[O-]
Reaction SMILES (left to right): CCC/C(C)=C/C(=O)N[C@@H](CCC(N)=O)C(=O)[O-].[H]O[H]>>CCC/C(C)=C/C(=O)[O-].NC(=O)CC[C@H]([NH3+])C(=O)[O-]
Status: approved, chemically balanced.
Cross-references: MetaCyc RXN-19539
Specific form of: an N(2)-acyl-L-glutamine + H2O = a carboxylate + L-glutamine (RHEA:59984)

Enzymes curated in Swiss-Prot (1 proteins, 1 organisms):
- Corynebacterium striatum: agaA, N(alpha)-acyl-glutamine aminoacylase (Q8GGD4; experimental; PMID:12468539, PMID:17193210, PMID:18492161)

Literature: PMID:17193210, PMID:12468539, PMID:18492161
